KCTD15: pathway-derived functional interactions
Reactome functional interaction network. Organism: Homo sapiens.

- KCTD15 is functionally linked, without direction, to [same complex, shared input] TFAP2A, TFAP2B, TFAP2C.